Relations of Homo sapiens FLT1 in PhosphoSitePlus, through Pathway Commons

FLT1 controls phosphorylation of GLO1 [PMID 34838714].